Candidate Homo sapiens genes, from OCR of the figure and alias matching: FER, ABI2, RAC3, BAK1

Caption: Model of FER signaling pathways. The FER signaling pathway could be modulated by a 4-layers mechanism. Firstly, the extracellular ligands (RALFs, pectin and PCP-Bs) and ligand combinations (LRXs) could trigger relatively specific FER signal activation. PCP-Bs compete with RALF23/33 to deactivate FER regulated polytubey block and pollen-pistil recognition. RALF4/19 and pectin activate FER mediated pollen tube rupture and salt stress response, respectively. RALF22/23 prefer to interact with cell wall-associated LRXs at acidic pH, and RALF22/23-LRXs complex could be disassociated under salt stress or alkaline conditions to release RALF22/23 and activate FER signaling pathway. Secondly, the diverse co-receptors(ANJ/HERK1, LRE and LLGs) provide diverse perception and responses mode for FER. FER forms a complex with ANJ/HERK1 to sense PCP-Bs and RALF23/33 signals. The FER-RALF4/19-LRE complex was formed upon recognizing RALF4/19 ligands. Moreover, FER form complexes with LLGs to sense pectin and RALFs. The third FER signaling modification layer was compromised of downstream components of FER. NTA, YUC, MYC2, ROP6, PIN2 and PHOT1 are downstream components for FER, which mediate FER regulated pollen tube rupture, IAA biosynthesis, JA response, PC morphogenesis, polar auxin transport and phototropic cell growth, respectively. The FER downstream GEF1/4/10-ROP11-ABI2 pathway was also revealed to regulate ABA response. MRI and RIPK are two RLCKs downstream of FER and RIPK directly interact with TOR to regulate FER related nitrogen starvation response. However, more RLCKs downstream of FER and more pathways downstream of the RLCKs remain to be discovered. Moreover, FER interacts with FLS2 to facilate the formation of FLS2-flg22-BAK1 complex and thus activate FLS2-BIK1-BSU1-MAPKs mediated immunity responses
Paper: How a single receptor-like kinase exerts diverse roles: lessons from FERONIA. Gaopeng Wang, et al. Mol Hortic. 2022;2:25. PMC10515002, F1
Pathway figure: How a single receptor-like kinase exerts diverse roles: lessons from FERONIA
